EC 3.2.1.14: chitinase (BRENDA) (part 1 of 18)
Reaction: Random hydrolysis of N-acetyl-beta-D-glucosaminide (1->4)-beta-linkages in chitin and chitodextrins
Class: Hydrolases > Glycosylases > Glycosidases, i.e. enzymes that hydrolyse O- and S-glycosyl compounds
Synonyms: 1,4-beta-poly-N-acetylglucosaminidase, AcD1ChiA, acid mammalian chitinase, acidic mammalian chitinase, active phase-associated protein I, active phase-associated protein II, AD2PF-ChiA, AgChi, Agglutinin, alpha-chitinase, AMCase, antifreeze protein, APAP1, APAP2, APAPI, APAPII, AtChiC, B220, bacterial-type chitinase, Bbchit1, BChi14, beta-1,4-poly-N-acetyl glucosamidinase, BjCHI1, BJL200-ChiC1, CF-AG, CF-antigen, CGCHI3, CH5B, ChBDChiC, CHI, Chi-1, CHI-26, Chi-A, Chi-h, Chi1, Chi18B, Chi18C, Chi19, CHI2, Chi2 enzyme, Chi21, Chi22, Chi3, Chi31, Chi40, Chi44, Chi46, Chi54, CHI60, Chi70, Chi72, ChiA, ChiA Nima, ChiA protein, ChiA-HD73, ChiA1, ChiA74, ChiB, ChiC, ChiCW, ChiD, ChiE, ChiF, ChiF1, ChiG, ChiNCTU2, CHIT 1A, CHIT 1B, CHIT1, Chit1b, Chit33, CHIT42, Chit62, ChitA, ChitIII-1, ChitIII-2, chitinase, chitinase 1, chitinase 18C, chitinase 2, chitinase 60, chitinase 92, chitinase A, chitinase A1, chitinase B, chitinase C, chitinase C1, chitinase Chi255, chitinase F1, chitinase G, chitinase I, chitinase II, chitinase III, chitinase-A, chitinases A, chitinolytic enzyme, chitodextrinase-N-, chitotriosidase, ChiW, CHT1, Cht4, CiX1, class I chitinase, class II chitinase, class III chitinase, class IV chitinase, class V chitinase, Complement-fixation antigen, CpCHI, CrChi1, CTS1, Ech42, endo-chitinase, Endochitinase, endochitinase-1, endochitinase-2, exochitinase, GAC1, GAC2, group I chitinase, hevamine, HoChiA, HoChiB, HoChiC, HschiA1, Is-chiB, LlChi18A, LpChiA, MACase, MF1 antigen, MmChi60, More, MsChi386, MsChi535, NaCHIT1, NaCHIT3, NtChitIV, NtChiV, OfChtI, OsChia1b, OsChia1c, OsChia1cDELTAChBD, OsChia1d, OsChia2a, OsChia2b, OsChia4a, OsChib1a, PF1233, PjChi-1, plant class III chitinase, PLC-A, PLC-B, PLChiA, poly-beta-1, 4-[2-acetamido-2-deoxy]-delta-glucoside glycanohydrolase, poly-beta-glucosaminidase, PrChi-A, Ptchi19p, Ra-ChiC, RCB4, RHBC, sAMC, SCChi-1, SI-CLP, SjChi, SsChi50, stabilin-1 interacting chitinase-like protein, STK_09390, TBC-1, Tk-ChiA, TKU028 chitinase, TmChi, TSA1902, UDA, V-CHIA, VpChiA, WIN6, YlCts1p, Ym1
MetaCyc pathways: chitin degradation I (archaea); chitin degradation II (Vibrio); chitin degradation III (Serratia)
KEGG pathways: Amino sugar and nucleotide sugar metabolism

Mauch, F.; Hadwiger, L.A.; Boller, T. Antifungal hydrolases in pea tissue. I. Purification and characterization of two chitinases and two beta-1,3-glucanases differentially regulated during development and in response to fungal infection (1988), Plant Physiol., 87, 325-333.
Organisms: Pisum sativum
Substrates and products: chitin + H2O -> N,N-diacetylchitobiose + N-acetylglucosamine ([3H]chitin, isoenzymes I and II show lysozyme activity)
Specific activity: 12.6 µmol/min/mg (isoenzyme II); 18.6 µmol/min/mg (isoenzyme I)
Subunits: x * 33100, isoenzyme I, SDS-PAGE, x * 36200, isoenzyme II, SDS-PAGE, x * 39000, isoenzyme III, SDS-PAGE
Molecular weight: 33100 Da (x * 33100, isoenzyme I, SDS-PAGE, x * 36200, isoenzyme II, SDS-PAGE, x * 39000, isoenzyme III, SDS-PAGE); 36200 Da (x * 33100, isoenzyme I, SDS-PAGE, x * 36200, isoenzyme II, SDS-PAGE, x * 39000, isoenzyme III, SDS-PAGE); 39000 Da (x * 33100, isoenzyme I, SDS-PAGE, x * 36200, isoenzyme II, SDS-PAGE, x * 39000, isoenzyme III, SDS-PAGE)
pH optimum: 4.2 (isoenzyme I); 4.7 (isoenzymes II and III)

Dickinson, K.; Keer, V.; Hitchcock, C.A.; Adams, D.J. Chitinase activity from Candida albicans and its inhibition by allosamidin (1989), J. Gen. Microbiol., 135, 1417-1421.
Organisms: Candida albicans
Substrates and products: chitin + H2O -> N,N-diacetylchitobiose + N-acetylglucosamine
Inhibitors (-): allosamidin
KM: chitin, 3.9 mg/ml
Temperature optimum: 45 °C
Storage: -20°C or 4°C, 3 months, no loss of activity

Cabib, E.; Sburlati, A. Enzymatic determination of chitin (1988), Methods Enzymol., 161, 457-459.
Organisms: Serratia marcescens
Substrates and products: chitin + H2O -> N,N-diacetylchitobiose + N-acetylglucosamine

Cabib, E. Endochitinase from wheat germ (1988), Methods Enzymol., 161, 498-501.
Organisms: Triticum aestivum
Protein: wheat
Substrates and products: chitin + H2O -> N,N-diacetylchitobiose + N-acetylglucosamine; chitosan + H2O -> chitosan oligosaccharides (reacetylated; product: from diacetylchitobiose to tetraacetylchitotetraose)
KM: 2 mM for chitin (chitin concentration calculated as N-acetylglucosamine)
Specific activity: 14.6 µmol/min/mg
Source tissue: germ
Molecular weight: 29000 Da (gel filtration); 30000 Da (SDS-PAGE); 33000 Da (sedimentation equilibrium)
pH optimum: 6
pH range: 3-9
Storage: -20°C or 2°C, several weeks, no loss of activity; -80°C, 7 years, no loss of activity

Joshi, S.; Kozlowski, M.; Richens, S.; Comberbach, D.M. Chitinase and chitobiase production during fermentation of genetically improved Serratia liquefaciens (1989), Enzyme Microb. Technol., 11, 289-296.
Organisms: Serratia liquefaciens
Protein: chitinase- and chitobiase-overproducing mutant SJ101
Substrates and products: chitin + H2O -> N,N-diacetylchitobiose + N-acetylglucosamine (swollen with hydrochloric acid)
Subunits: x * 56000, SDS-PAGE
Molecular weight: 56000 Da (x * 56000, SDS-PAGE)

Cabib, E. Assay for chitinase using tritiated chitin (1988), Methods Enzymol., 161, 424-426.
Organisms: Serratia marcescens, Triticum aestivum
Protein: wheat [Triticum aestivum]
Substrates and products: chitin + H2O -> N,N-diacetylchitobiose + N-acetylglucosamine ([acetyl-3H]chitin) [Triticum aestivum, Serratia marcescens]
Source tissue: germ [Triticum aestivum]

Ohtakara, A. Chitinase and beta-N-acetylhexosaminidase from Pycnoporus cinnabarinus (1988), Methods Enzymol., 161, 462-470.
Organisms: Trametes cinnabarina
Substrates and products: chitin + H2O -> N,N-diacetylchitobiose + N-acetylglucosamine (colloidal and glycol chitin, powdered chitin very slowly); chitooligosaccharides + H2O -> ? (higher than trisaccharides, also reduced chitooligosaccharides more than tetrasaccharides); N,N',N''-triacetylchitotriose + H2O -> N,N'-diacetylchitobiose + N-acetylglucosamine
Specific activity: 6.22 µmol/min/mg
Localisation: extracellular
Source tissue: culture filtrate
Molecular weight: 38000 Da (gel filtration)
pH optimum: 4.5
pH stability: 4-8
Thermal stability: unstable at elevated temperatures
Purification: 14.8fold

Zikakis, J.P.; Castle, J.P. Chitinase-chitobiase from soybean seeds and puffballs (1988), Methods Enzymol., 161, 490-497.
Organisms: Calvatia cyanthiformis, Glycine max
Protein: puffball [Calvatia cyanthiformis]
Substrates and products: chitin + H2O -> N,N-diacetylchitobiose + N-acetylglucosamine (from Limulus polyphemus, deproteinized) [Glycine max, Calvatia cyanthiformis]; chitosan + H2O -> chitosan oligosaccharides (reacetylated) [Glycine max, Calvatia cyanthiformis]
Specific activity: 89 µmol/min/mg [Glycine max]
Source tissue: gleba (spore mass chambers) [Calvatia cyanthiformis]; seed [Glycine max]
pH optimum: 3.3-4 [Glycine max]
Purification: 260fold [Glycine max, Calvatia cyanthiformis]

Pegg, G.F. Chitinase from tomato Lycopersicon esculentum (1988), Methods Enzymol., 161, 484-489.
Organisms: Solanum lycopersicum
Protein: tomato
Substrates and products: chitosan + H2O -> ?; N,N',N'',N'''-tetraacetylchitotetraose + H2O -> ?
KM: chitin, 10.46 mg dry weight per ml
Source tissue: stem
Molecular weight: 27000 Da (gel filtration); 31000 Da (SDS-PAGE)
pH optimum: 5.1
Temperature optimum: 44 °C
Storage: frozen, several months, no loss of activity

Boller, T.; Gehri, A.; Mauch, F.; Vögeli, U. Chitinase from Phaseolus vulgaris leaves (1988), Methods Enzymol., 161, 479-484.
Organisms: Phaseolus vulgaris
Substrates and products: chitin + H2O -> N,N-diacetylchitobiose + N-acetylglucosamine ([acetyl-3H]chitin)
Inhibitors (-): histamine; N-acetylglucosamine (less than 10% inhibition)
Specific activity: 144 µmol/min/mg
Localisation: vacuole (central)
Source tissue: leaf (primary leaves)
Molecular weight: 22000 Da (gel filtration); 30500 Da (ultracentrifugation); 32500 Da (SDS-PAGE)
pH optimum: 6.5
pH range: 3-9
Thermal stability: 40 °C (stable below 40°C)
Storage: -20°C, 2 years, no loss of activity
Purification: 24fold

Pegg, G.F. Chitinase from Verticillum albo-atrum (1988), Methods Enzymol., 161, 474-479.
Organisms: Verticillium albo-atrum
Substrates and products: 3,4-dinitrophenyltetra-N-acetyl-beta-D-chitotetraoside + H2O -> ?; chitin + H2O -> N,N-diacetylchitobiose + N-acetylglucosamine (from ground crab shell; product: N-acetylglucosamine only); chitosan + H2O -> ?; N,N'-diacetylchitobiose + H2O -> ?
Metals and ions: Mg2+
Activators (+): KCl
Inhibitors (-): 2-Acetamido-2-deoxy-D-gluconolactone; CuSO4; EDTA; HgCl2; KCN; LKB ampholytes; MnSO4; ZnSO4
KM: chitin, 97 mg dry weight per ml
Localisation: extracellular
Source tissue: culture filtrate
Subunits: x * 64000, SDS-PAGE
Molecular weight: 64000 Da (x * 64000, SDS-PAGE)
pH optimum: 3.7
Temperature optimum: 51 °C
Thermal stability: 70 °C (enzyme inactivated at 70°C)
Storage: 2°C, several months, no loss of activity

Arroyo-Begovich, A. Chitinase from Neurospora crassa (1988), Methods Enzymol., 161, 471-474.
Organisms: Neurospora crassa
Substrates and products: chitin + H2O => N,N-diacetylchitobiose + N-acetylglucosamine (product: oligochitosaccharides, chitobiose being predominant)
Specific activity: 0.77 µmol/min/mg
Molecular weight: 20600 Da (gel filtration)
pH optimum: 6.7
Storage: 0°C, several weeks, no loss of stability
Purification: 128.52fold

Cabib, E. Chitinase from Serratia marcescens (1988), Methods Enzymol., 161, 460-462.
Organisms: Serratia marcescens
Substrates and products: chitin + H2O -> N,N-diacetylchitobiose + N-acetylglucosamine ([acetyl-3H]chitin; product: diacetylchitobiose only, some trisaccharides in early stages)
Specific activity: 1.33 µmol/min/mg
Localisation: extracellular
Source tissue: culture filtrate
pH optimum: 4-7
Storage: -20°C, 4 years, no loss of activity
Purification: 5.9fold

Hara, S.; Yamamura, Y.; Fujii, Y.; Mega, T.; Ikenaka, T. Purification and characterization of chitinase produced by Streptomyces erythraeus (1989), J. Biochem., 105, 484-489.
Organisms: Saccharopolyspora erythraea
Substrates and products: chitobiose + H2O -> 2 D-glucosamine; chitopentaose + H2O -> chitobiose + chitotriose; chitotetraose + H2O -> N-acetylglucosamine + chitobiose + chitotriose; partially O-methylated methyl chitobiosides; N,N',N''-triacetylchitotriose + H2O -> N-acetylglucosamine + N,N'-diacetylchitobiose; phenyl beta-chitobiose + H2O -> ?; phenyl beta-chitotriose + H2O -> ?
Localisation: extracellular
Source tissue: culture filtrate
Subunits: x * 30000, SDS-PAGE
Molecular weight: 30000 Da (x * 30000, SDS-PAGE)
pH optimum: 5
pH range: 3-11
Temperature optimum: 70 °C (activity increased with temperature, unstable above 60°C, only tested to 70°C)
pH stability: 4-10

Boller, T.; Mauch, F. Colorimetric assay for chitinase (1988), Methods Enzymol., 161, 430-435.
Organisms: Triticum aestivum

Ohtakara, A. Viscosimetric assay for chitinase (1988), Methods Enzymol., 161, 426-430.
Organisms: Capra hircus, Vibrio sp.
Substrates and products: 6-O-hydroxypropylchitin + H2O -> ? [Vibrio sp.]; glycol chitin + H2O -> N-acetylglucosamine + ? [Capra hircus, Vibrio sp.]

Pedraza-Reyes, M.; Lopez-Romero, E. Purification and some properties of two forms of chitinase from mycelial cells of Mucor rouxii (1989), J. Gen. Microbiol., 135, 211-218.
Organisms: Amylomyces rouxii
Substrates and products: 3,4-dinitrophenyltetra-N-acetyl-beta-D-chitotetraoside + H2O -> ?; chitin + H2O -> N,N-diacetylchitobiose + N-acetylglucosamine (nascent more effectively than preformed chitin; product: diacetylchitobiose only)
Specific activity: 5.352 µmol/min/mg
Source tissue: mycelium
Molecular weight: 24200 Da (isoenzyme II, gel filtration); 30700 Da (isoenzyme I, gel filtration)
pH optimum: 6.5
Temperature optimum: 30 °C
Thermal stability: 50 °C (15 min at 50°C results in 85% loss of activity)
Purification: 369fold

Ohtakara, A.; Izume, M.; Mitsutomi, M. Action of microbial chitinases on chitosan with different degrees of deacetylation (1988), Agric. Biol. Chem., 52, 3181-3182.
Organisms: Aeromonas hydrophila, Serratia marcescens, Streptomyces antibioticus, Streptomyces griseus, Streptomyces sp.
Protein: subsp. anaerogenes A 52 [Aeromonas hydrophila]
Substrates and products: chitosan + H2O -> ? (chitosan with different degrees of deacetylation) [Serratia marcescens, Aeromonas hydrophila, Streptomyces griseus, Streptomyces sp., Streptomyces antibioticus]
Specific activity: 0.076 µmol/min/mg [Aeromonas hydrophila]; 0.181 µmol/min/mg [Serratia marcescens]; 0.191 µmol/min/mg [Streptomyces sp.]; 0.444 µmol/min/mg [Streptomyces antibioticus]; 0.75 µmol/min/mg [Streptomyces griseus]

Ridout, C.J.; Coley-Smith, J.R.; Lynch, J.M. Fractionation of extracellular enzymes from a mycoparasitic strain fo Trichoderma harzianum (1988), Enzyme Microb. Technol., 10, 180-187.
Organisms: Trichoderma harzianum
Substrates and products: chitin + H2O -> N,N-diacetylchitobiose + N-acetylglucosamine (from ground crab shell)
Molecular weight: 81000 Da (gel filtration)

Yabuki, M.; Mizushina, K.; Amatatsu, T.; Ando, A.; Fujii, T.; Shimada, M.; Yamashita, M. Purification and characterization of chitinase and chitobiase produced by Aeromonas hydrophila subsp. anaerogenes A52 (1986), J. Gen. Appl. Microbiol., 32, 25-38.
Organisms: Aeromonas hydrophila
Protein: subsp. anaerogenes A 52
Substrates and products: chitin + H2O -> N,N-diacetylchitobiose + N-acetylglucosamine (from shrimp shell, deproteinized)
Inhibitors (-): AsO2-; Ba2+; Ca2+; Co2+; Hg2+; Mg2+; Mn2+; monoiodoacetate; N-ethylmaleimide; p-chloromercuribenzoate; PO43-; Zn2+
KM: 2.8 mg/ml
Specific activity: 27 µmol/min/mg
Localisation: extracellular
Source tissue: culture filtrate
Molecular weight: 110000 Da (SDS-PAGE); 115000 Da (gel filtration)
Temperature optimum: 45 °C
pH stability: 6-9

Jones, J.D.G.; Grady, K.L.; Suslow, T.V.; Bedbrook, J.R. Isolation and characterization of genes encoding two chitinase enzymes from Serratia marcescens (1986), EMBO J., 5, 467-473.
Organisms: Serratia marcescens
Subunits: x * 58000, SDS-PAGE
Molecular weight: 58000 Da (x * 58000, SDS-PAGE)

Humphreys, A.M.; Gooday, G.W. Properties of chitinase activities from Mucor mucedo: Evidence for a membrane-bound zymogenic form (1984), J. Gen. Microbiol., 130, 1359-1366.
Organisms: Mucor mucedo
Substrates and products: 3,4-dinitrophenyltetra-N-acetyl-beta-D-chitotetraoside + H2O -> ?; chitin + H2O -> N,N-diacetylchitobiose + N-acetylglucosamine ([acetyl-3H]chitin)
Inhibitors (-): Ca2+; Co2+; Cu2+; phospholipase (phospholipases A,C, and D); Zn2+
KM: chitin, microsomal preparation, 19.2 mg/ml, supernatant preparation 16.7 mg/ml
pH optimum: 5.6 (microsomal preparation); 5.7 (supernatant preparation)
Storage: -20°C, 3 days, no loss of activity, gradual decrease of activity thereafter

Tsukamoto, T.; Koga, D.; Ide, A.; Ishibashi, T.; Horino-Matsushige, M.; Yagishita, K.; Imoto, T. Purification and some properties of chitinases from yam, Dioscorea opposita THUMB (1984), Agric. Biol. Chem., 48, 931-939.
Organisms: Dioscorea oppositifolia
Substrates and products: glycol chitin + H2O -> N-acetylglucosamine + ?
Subunits: x * 33500, SDS-PAGE, isoenzymes I-III
Molecular weight: 33500 Da (x * 33500, SDS-PAGE, isoenzymes I-III)
pH optimum: 3.5 (isoenzyme I and III, first optimum); 8 (isoenzyme III, second optimum); 8.5 (isoenzyme I, second optimum)
pH stability: 5-11 (isoenzymes I and III)
Thermal stability: 60 °C (stable below 60°C, isoenzymes I and III)
Purification: isoenzyme I, 27.4fold, isoenzyme II, 14.1fold, isoenzyme III 39.7fold

Zarain-Herzberg, A.; Arroyo-Begovich, A. Chitinolytic activity from Neurospora crassa (1983), J. Gen. Microbiol., 129, 3319-3326.
Organisms: Neurospora crassa
Substrates and products: chitin + H2O -> N,N-diacetylchitobiose + N-acetylglucosamine (nascent more effectively than preformed chitin; product: N-N'-diacetylchitobiose main product, also chitotriose and chitotetraose, with preformed chitin as substrate also N-acetylglucosamine)
Activators (+): FeCl3 (15% increas in activity at 10 mM)
Inhibitors (-): CuSO4; HgCl2
Molecular weight: 20600 Da (gel filtration)
pH optimum: 6.7
Thermal stability: 92 °C (75% loss of activity after 30 min at 92°C)
Storage: 0°C or below, several weeks, no loss of activity
Purification: 7.7fold

Boller, T.; Gehri, A.; Mauch, F.; Vögeli, U. Chitinase in bean leaves: induction by ethylene, purification, properties, and possible function (1983), Planta, 157, 22-31.
Organisms: Phaseolus vulgaris
Substrates and products: cell wall + H2O -> chitin oligosaccharides (from Fusarium solani); chitin + H2O -> N,N-diacetylchitobiose + N-acetylglucosamine (from ground crab shell; product: chitobiose and chitotriose, some chitotetraose also); glycol chitin + H2O -> N-acetylglucosamine + ?
Inhibitors (-): histamine; N-acetylglucosamine
Specific activity: 144 µmol/min/mg
Source tissue: leaf
Molecular weight: 22000 Da (gel filtration); 30000 Da (SDS-PAGE)
pH optimum: 6.5
pH range: 3-9
Purification: 24fold

Roberts, R.L.; Cabib, E. Serratia marcescens chitinase: one-step purification and use for the determination of chitin (1982), Anal. Biochem., 127, 402-412.
Organisms: Serratia marcescens
Substrates and products: cell wall + H2O -> chitin oligosaccharides (from yeast; product: N-acetetylglucosamine and diacetylchitobiose); chitin + H2O -> N,N-diacetylchitobiose + N-acetylglucosamine (from ground crab shell; product: with high ratio of chitinase to chitin N-acetylglucosamine only); chitin + H2O -> N,N-diacetylchitobiose + N-acetylglucosamine ([acetyl-3H]chitin; product: with high ratio of chitinase to chitin N-acetylglucosamine only)
KM: 4.4 mM for chitin (expressed in N-acetylglucosamine equivalents)
Specific activity: 1.33 µmol/min/mg
Localisation: extracellular
Source tissue: culture filtrate
Subunits: x * 52000 + x * 58000, SDS-PAGE
Molecular weight: 52000 Da (x * 52000 + x * 58000, SDS-PAGE); 58000 Da (x * 52000 + x * 58000, SDS-PAGE)
pH optimum: 4-7
Purification: 5.9fold

Chen, A.C.; Mayer, R.T.; DeLoach, J.R. Purification and characterization of chitinase from the stable fly, Stomoxys calcitrans (1982), Arch. Biochem. Biophys., 216, 314-321.
Organisms: Stomoxys calcitrans
Substrates and products: chitin + H2O -> N,N-diacetylchitobiose + N-acetylglucosamine ([acetyl-3H]chitin)
Inhibitors (-): Co2+; Cu2+; Fe2+; Hg2+
KM: 33 mM for chitin (expressed in N-acetylglucosamine equivalents)
Specific activity: 0.7189 µmol/min/mg
Source tissue: pupa
Subunits: x * 48000, SDS-PAGE
Molecular weight: 48000 Da (x * 48000, SDS-PAGE)
pH optimum: 5
pH range: 5.5-7 (between pH 5.5 and 7, 80% activity)
Storage: -20°C, prolonged storage, repeated freezing and thawing, no loss of activity
Purification: to homogeneity

Correa, J.U.; Elango, N.; Polacheck, I.; Cabib, E. Endochitinase, a mannan-associated enzyme from Saccharomyces cerevisiae (1982), J. Biol. Chem., 257, 1392-1397.
Organisms: Saccharomyces cerevisiae
Substrates and products: chitin + H2O -> N,N-diacetylchitobiose + N-acetylglucosamine (nascent more effectively than preformed chitin; product: chitobiose and a small amount of chitotriose only)
KM: 3.9 mM for chitin (expressed in N-acetylglucosamine equivalents)
Specific activity: 1.4 µmol/min/mg
pH optimum: 1.5-2.5
Storage: 0-5°C, 2 months, no loss of activity

Mommsen, T.P. Chitinase and beta-N-acetylglucosaminidase from the digestive fluid of the spider, Cupiennius salei (1980), Biochim. Biophys. Acta, 612, 361-372.
Organisms: Cupiennius salei
Substrates and products: chitin + H2O -> N,N-diacetylchitobiose + N-acetylglucosamine (from ground crab shell; product: chitobiose, chitotriose and N-acetylglucosamine)
Specific activity: 1.725 µmol/min/mg
Molecular weight: 48000 Da (PAGE, gel filtration)

Lundblad, G.; Elander, M.; Lind, J.; Slettengren, K. Bovine serum chitinase (1979), Eur. J. Biochem., 100, 455-460.
Organisms: Bos taurus
Protein: calf
Substrates and products: chitin + H2O -> N,N-diacetylchitobiose + N-acetylglucosamine; glycol chitin + H2O -> N-acetylglucosamine + ?
Metals and ions: Na+ (Na+ restores activity after EDTA treatment)
Activators (+): Trypsin (small amounts, pH 6.4)
Inhibitors (-): EDTA; Trypsin (small amounts, pH more than 7.4)
KM: glycol chitin 0.76 mg/ml
Specific activity: 60000 Hultin Units/mg
Source tissue: serum
Molecular weight: 47000 Da (gel filtration)
pH optimum: 1.5-2 (glycol chitin); 3-6 (colloidal chitin)
Temperature optimum: 40 °C (at pH 1.5); 51 °C (at pH 3.5)
pH stability: 3-6.5
Thermal stability: 60 °C (activity decreases); 65 °C (70% loss of activity after 15 min)
Purification: 1000fold

Ohtakara, A.; Mitsutomi, M.; Uchida, Y. Purification and some properties of chitinase from Vibrio sp. (1979), J. Ferment. Technol., 57, 169-177.
Organisms: Vibrio sp.
Substrates and products: chitin + H2O -> N,N-diacetylchitobiose + N-acetylglucosamine (colloidal and powdered chitin; product: chitobiose, chitotriose and N-acetylglucosamine); chitotetraose + H2O -> N-acetylglucosamine + chitobiose + chitotriose; glycol chitin + H2O -> N-acetylglucosamine + ?; glycol chitodextrin + H2O -> ? (slow)
Inhibitors (-): Ag+; Cu2+; EDTA; Hg2+; Sn2+
Specific activity: 1.32 µmol/min/mg
Localisation: extracellular
Source tissue: culture filtrate
Subunits: x * 63000, SDS-PAGE
Molecular weight: 60000 Da (gel filtration); 63000 Da (SDS-PAGE)
pH optimum: 6-8 (colloidal chitin); 10.5 (glycol chitin)
pH stability: 5-11
Thermal stability: 40 °C (stable below 40°C); 60 °C (unstable above 60°C)
Purification: to homogeneity, 19.3fold

Molano, J.; Polacheck, I.; Duran, A.; Cabib, E. An endochitinase from wheat germ. Activity on nascent and preformed chitin (1979), J. Biol. Chem., 254, 4901-4907.
Organisms: Triticum aestivum
Protein: wheat
Substrates and products: chitin + H2O -> N,N-diacetylchitobiose + N-acetylglucosamine ([acetyl-3H]chitin; product: chitobiose, biotriose and biotetraose from nascent chitin, higher oligosaccharides from preformed chitin); chitohexaose + H2O -> chitobiose + chitotriose; chitopentaose + H2O -> chitobiose + chitotriose; chitosan + H2O -> ?; chitotetraose + H2O -> N-acetylglucosamine + chitobiose + chitotriose (tritiated; product: only traces of chitotriose and N-acetylglucosamine); glycol chitin + H2O -> N-acetylglucosamine + ? (tritiated and unlabeled); N,N',N''-triacetylchitotriose + H2O -> N-acetylglucosamine + N,N'-diacetylchitobiose (3H labelled, only slightly attacked)
Inhibitors (-): diacetylchitobiose (competitive inhibitor); N-acetylglucosamine (poor competitor); pentaacetylchitopentaose (competitive inhibitor); tetraacetylchitotetraose (competitive inhibitor); triacetylchitotriose (competitive inhibitor)
KM: 2 mM for chitin (chitin concentration calculated as N-acetylglucosamine)
Specific activity: 14.6 µmol/min/mg (calculated as N-acetylglucosamine)
Source tissue: germ
Subunits: monomer (1 * 30000, SDS-PAGE)
Molecular weight: 29000 Da (gel filtration); 30000 Da (SDS-PAGE); 33000 Da (sedimentation equilibrium)
pH optimum: 6
pH range: 3 (75% activity); 9 (53% activity)
Temperature optimum: 30 °C; 56 °C
Storage: -20°C, 0.02% azide, several weeks, no loss of activity; 2°C, 0.02% azide, several weeks, no loss of activity
Purification: to homogeneity, 300fold

Aribisala, O.A.; Gooday, G.W. Properties of chitinase from Vibrio alginolyticus, as assayed with the chromogenic substrate 3,4-dinitrophenyl tetra-N-acetylchitotetraoside (1978), Biochem. Soc. Trans., 3, 568-569.
Organisms: Vibrio alginolyticus
Substrates and products: 3,4-dinitrophenyltetra-N-acetyl-beta-D-chitotetraoside + H2O -> ?
Inhibitors (-): 3,4-dinitrophenyl-tetra-N-acetyl-beta-D-chitotetraoside (at concentrations above 0.23 mM); chitin (colloidal and alpha-chitin)
KM: 0.0075 mM for 3,4-dinitrophenyltetra-N-acetyl-beta-D-chitotetraoside
Localisation: extracellular
Source tissue: culture filtrate
pH optimum: 5.5
Temperature range: 20-65 °C
Thermal stability: 40 °C (stable below 40°C); 60 °C (inactivated at 60°C)

Tominaga, Y.; Tsujisaka, Y. Purifications and some properties of two chitinases from Streptomyces orientalis which lyse Rhizopus cell wall (1976), Agric. Biol. Chem., 40, 2325-2333.
Organisms: Amycolatopsis orientalis
Substrates and products: cell wall + H2O -> chitin oligosaccharides (from Rhizopus delemar; product: N-acetylglucosamine only); chitin + H2O -> N,N-diacetylchitobiose + N-acetylglucosamine (product: N-acetylglucosamine only); glycol chitin + H2O -> N-acetylglucosamine + ?
Inhibitors (-): Cu2+; Fe2+; Hg2+; Pb2+; Sn2+; Zn2+
Localisation: extracellular
Source tissue: culture filtrate
Molecular weight: 25000 Da (gel filtration, isoenzyme II); 33000 Da (gel filtration, isoenzyme I)
pH optimum: 5.5-6.5
Temperature optimum: 55 °C (isoenzyme I); 60 °C (isoenzyme II)
pH stability: 6-8
Thermal stability: 50 °C (stable below 50°C)
Purification: to homogeneity, isoenzyme I 30fold, isoenzyme II 21fold

Lundblad, G.; Hederstedt, B.; Lind, J.; Steby, M. Chitinase in goat serum. Preliminary purification and characterization (1974), Eur. J. Biochem., 46, 367-376.
Organisms: Bos taurus, Capra hircus, Gallus gallus, Mus musculus, Ovis aries, Rattus norvegicus, Sus scrofa
Substrates and products: chitin + H2O -> N,N-diacetylchitobiose + N-acetylglucosamine [Bos taurus, Capra hircus]; glycol chitin + H2O -> N-acetylglucosamine + ? [Bos taurus, Capra hircus]
Specific activity: 2870 Hultin Units/mg [Capra hircus]
Source tissue: abomasum [Capra hircus]; abomasum (mucosa, mucus and wall) [Bos taurus]; kidney [Bos taurus]; leukocyte [Bos taurus, Capra hircus]; pancreas [Bos taurus, Capra hircus]; serum [Gallus gallus, Mus musculus, Rattus norvegicus, Sus scrofa, Bos taurus, Ovis aries, Capra hircus]
Molecular weight: 59000-60000 Da (gel filtration) [Capra hircus]
pH optimum: 1.65 (glycol chitin) [Capra hircus]; 5.5 (colloidal chitin) [Capra hircus]
pH range: 4-7 (colloidal chitin as substrate) [Capra hircus]
pH stability: 2.5-8 [Capra hircus]; 5.5 (maximum stabtility at pH 5.5) [Capra hircus]
Thermal stability: 60 °C [Bos taurus]; 60 °C (50% activity loss after 60 min) [Capra hircus]; 65 °C [Bos taurus]; 65 °C (complete inactivation after 60 min) [Capra hircus]
Storage: -20°C, 3 weeks, 84% activity loss [Capra hircus]; 25°C, 3 weeks, no loss of activity [Capra hircus]
Purification: 100fold [Capra hircus]

Skujins, J.; Pukite, A.; McLaren, A.D. Chitinase of Streptomyces sp.: Purification and properties (1970), Enzymologia, 39, 353-370.
Organisms: Streptomyces sp., Streptomyces sp. 2B
Substrates and products: chitin + H2O -> N,N-diacetylchitobiose + N-acetylglucosamine (product: N-acetylhexosamine) [Streptomyces sp., Streptomyces sp. 2B]
Metals and ions: Ca2+ (necessary in small amounts in order to retain enyzmatic activity during purification) [Streptomyces sp.]; Co2+ (activating below 1 mM) [Streptomyces sp.]; Zn2+ (activating below 1 mM) [Streptomyces sp.]
Inhibitors (-): AlCl3 (deletorious effect at 0.01 M) [Streptomyces sp.]; Co2+ (inhibiting above 1 mM) [Streptomyces sp.]; Mg2+ [Streptomyces sp.]; NaCl [Streptomyces sp.]; Zn2+ (inhibiting above 1 mM) [Streptomyces sp.]
Specific activity: 0.289 µmol/min/mg [Streptomyces sp.]
Localisation: extracellular [Streptomyces sp.]
Source tissue: culture filtrate [Streptomyces sp.]
Molecular weight: 29000 Da (equilibrium sedimentation) [Streptomyces sp.]
pH optimum: 4.2 (Na-phosphate buffer) [Streptomyces sp.]; 4.8 (Na-acetate buffer, sodium phosphate-acetate buffer) [Streptomyces sp.]
pH range: 11 (inactivated above pH 11) [Streptomyces sp.]
Thermal stability: 65 °C (loss of all activity after 3 h) [Streptomyces sp.]; 70 °C (loss of all activity after 5 min, 80% of activity remains when dried) [Streptomyces sp.]
Storage: 2°C, lycophilized, after purifiaction step 5, stable [Streptomyces sp.]; frozen, prolonged periods, after purification step 4, stable [Streptomyces sp.]
Purification: to homogeneity [Streptomyces sp.]

Verburg, J.G.; Huynh, Q.K. Purification and characterization of an antifungal chitinase from Arabidopsis thaliana (1991), Plant Physiol., 95, 450-455.
Organisms: Arabidopsis thaliana
Substrates and products: chitin + H2O -> N,N-diacetylchitobiose + N-acetylglucosamine (product: N-acetylglucosamine only)
Specific activity: 1.9 Units/mg
Source tissue: leaf (ethylene treated plants); root (ethylene treated plants); shoot (ethylene treated plants)
Subunits: x * 32000, SDS-PAGE
Molecular weight: 32000 Da (x * 32000, SDS-PAGE)
Purification: to near homogeneity, 146fold

Vogelsang, R.; Barz, W. Purification, characterization and differential hormonal regulation of a beta-1,3-glucanase and two chitinases from chickpea (Cicer arietinum L.) (1993), Planta, 189, 60-69.
Organisms: Cicer arietinum
Substrates and products: carboxymethylated-chitin-remazol brilliant violet + H2O -> ?; chitin + H2O -> N,N-diacetylchitobiose + N-acetylglucosamine (product: basic chitinase produces chitobiose and chitotriose, acidic chitinase produces chitobiose and chitotetraose)
Localisation: extracellular
Source tissue: culture filtrate
Subunits: x * 32000, basic chitinase, SDS-PAGE; x * 28000, acidic chitinase, SDS-PAGE
Molecular weight: 28000 Da (x * 28000, acidic chitinase, SDS-PAGE); 32000 Da (x * 32000, basic chitinase, SDS-PAGE)
pH optimum: 4 (acidic chitinase); 7 (basic chitinase)
pH range: 3.2-5.5 (acidic chitinase); 4.9-8.8 (basic chitinase)
Temperature optimum: 60 °C (basic chitinase); 70 °C (acidic chitinase)
Purification: acidic chitinase, 7.5fold, basic chitinase, 19fold

Mayer, R.T.; McCollum, T.G.; Niedz R.P.; Hearn, C.J.; McDonald, R.E.; Berdis, E.; Doostdar, H. Characterization of seven basic endochitinases isolated from cell cultures of Citrus sinensis (L.) (1996), Planta, 200, 289-295.
Organisms: Citrus sinensis
Substrates and products: carboxymethylated-chitin-remazol brilliant violet + H2O -> ?; chitin + H2O -> N,N-diacetylchitobiose + N-acetylglucosamine ([acetyl-3H]chitin); chitohexaose + H2O -> chitobiose + chitotriose (product: chitobiose and chitotetraose); chitopentaose + H2O -> chitobiose + chitotriose (product: chitobiose, chitotetraose and trace amounts of chitotriose); chitosan + H2O -> chitosan oligosaccharides (different percentages of acetylation); chitotetraose + H2O -> N-acetylglucosamine + chitobiose + chitotriose (product: chitobiose and chitotetraose)
Specific activity: 0.0025 µmol/min/mg (isoenzyme 3); 0.0097 µmol/min/mg (isoenzyme 6); 0.0127 µmol/min/mg (isoenzyme 7); 0.0193 µmol/min/mg (isoenzyme 4); 0.0391 µmol/min/mg (isoenzyme 2); 0.0421 µmol/min/mg (isoenzyme 5); 0.2291 µmol/min/mg (isoenzyme 1)
Source tissue: callus (nonembryonic, cell cultures)
Subunits: x * 28000, isoenzyme 1, SDS-PAGE, x * 25500, isoenzyme 2, SDS-PAGE, x * 23000, isoenzyme 3, SDS-PAGE, x * 24200, isoenzyme 4, SDS-PAGE, x * 24700, isoenzyme 5, SDS-PAGE, x * 25000, isoenzyme 6, SDS-PAGE, x * 25000, isoenzyme 7, SDS-PAGE
Molecular weight: 23000 Da (x * 28000, isoenzyme 1, SDS-PAGE, x * 25500, isoenzyme 2, SDS-PAGE, x * 23000, isoenzyme 3, SDS-PAGE, x * 24200, isoenzyme 4, SDS-PAGE, x * 24700, isoenzyme 5, SDS-PAGE, x * 25000, isoenzyme 6, SDS-PAGE, x * 25000, isoenzyme 7, SDS-PAGE); 24200 Da (x * 28000, isoenzyme 1, SDS-PAGE, x * 25500, isoenzyme 2, SDS-PAGE, x * 23000, isoenzyme 3, SDS-PAGE, x * 24200, isoenzyme 4, SDS-PAGE, x * 24700, isoenzyme 5, SDS-PAGE, x * 25000, isoenzyme 6, SDS-PAGE, x * 25000, isoenzyme 7, SDS-PAGE); 24700 Da (x * 28000, isoenzyme 1, SDS-PAGE, x * 25500, isoenzyme 2, SDS-PAGE, x * 23000, isoenzyme 3, SDS-PAGE, x * 24200, isoenzyme 4, SDS-PAGE, x * 24700, isoenzyme 5, SDS-PAGE, x * 25000, isoenzyme 6, SDS-PAGE, x * 25000, isoenzyme 7, SDS-PAGE); 25000 Da (x * 28000, isoenzyme 1, SDS-PAGE, x * 25500, isoenzyme 2, SDS-PAGE, x * 23000, isoenzyme 3, SDS-PAGE, x * 24200, isoenzyme 4, SDS-PAGE, x * 24700, isoenzyme 5, SDS-PAGE, x * 25000, isoenzyme 6, SDS-PAGE, x * 25000, isoenzyme 7, SDS-PAGE); 25500 Da (x * 28000, isoenzyme 1, SDS-PAGE, x * 25500, isoenzyme 2, SDS-PAGE, x * 23000, isoenzyme 3, SDS-PAGE, x * 24200, isoenzyme 4, SDS-PAGE, x * 24700, isoenzyme 5, SDS-PAGE, x * 25000, isoenzyme 6, SDS-PAGE, x * 25000, isoenzyme 7, SDS-PAGE); 28000 Da (x * 28000, isoenzyme 1, SDS-PAGE, x * 25500, isoenzyme 2, SDS-PAGE, x * 23000, isoenzyme 3, SDS-PAGE, x * 24200, isoenzyme 4, SDS-PAGE, x * 24700, isoenzyme 5, SDS-PAGE, x * 25000, isoenzyme 6, SDS-PAGE, x * 25000, isoenzyme 7, SDS-PAGE)
pH optimum: 4-4.5 (isoenzyme 7); 5 (isoenzymes 1,2 and 5); 5-5.5 (isoenzymes 4 and 6); 5-5.2 (chitosanase activity, isoenzymes 1-7); 5.5 (isoenzyme 3)
Purification: isoenzyme 7, 0.1fold, isoenzyme 2, 3.8fold, isoenzyme 6, 0.1fold, isoenzyme 1, 6.2fold, isoenzyme 5, 0.1fold, isoenzyme 4, 1.6fold, isoenzyme 3, 0.004fold